MNXR188505: Nicotinate D-ribonucleotide synthase (ATP)

Reaction: beta-D-ribosylnicotinate (MNXM1102169) + ATP (MNXM3) = nicotinate beta-D-ribonucleotide (MNXM1108016) + H(+) (MNXM1) + ADP (MNXM40333)
Mass and charge balanced.
EC numbers: 2.7.1.173 (nicotinate riboside kinase); 2.7.1.22 (ribosylnicotinamide kinase)

The same reaction in each source database:
- BiGG NICRNS (Nicotinate D-ribonucleotide synthase (ATP)): ADP C10H12N5O10P2 + H+ + Nicotinate D-ribonucleotide = ATP C10H12N5O13P3 + Nicotinate D-ribonucleoside
- KEGG R03347 (ATP:beta-D-ribosylnicotinate 5-phosphotransferase): Nicotinate D-ribonucleotide + ADP <=> Nicotinate D-ribonucleoside + ATP
- MetaCyc RXN-8443: beta-D-ribosylnicotinate + ATP => H+ + beta-nicotinate D-ribonucleotide + ADP
- Rhea 25568: beta-D-ribosylnicotinate + ATP = nicotinate beta-D-ribonucleotide + ADP + H(+)
- ModelSEED rxn02401 (ATP:beta-D-ribosylnicotinate 5-phosphotransferase; R03347; nicotinate riboside kinase; nicotinic acid riboside kinase): ADP + H+ + Nicotinate ribonucleotide = ATP + Nicotinate D-ribonucleoside
- VMH NICRNS: ATP + Nicotinate D-ribonucleoside => h + ADP + Nicotinate D-ribonucleotide
